MNXR142695: SA biomass 6 without ions

Reaction: 20000 ADP + 20000 phosphate = BIOMASS + 4.01 GMP + 2.2 CMP + 2.39 UMP + 6.6 L-alanine + 1.22 N-acetyl-alpha-D-glucosamine 1-phosphate + 0.38 N-acetyl-D-glucosamine + 5.21 L-leucine + 1.78 UDP-N-acetyl-alpha-D-muramate + 1.45 L-histidine + 4.48 L-asparagine + 2.12 L-proline + 5.3 Glucosyl Phosphoglycerol (SA) + 0.01 putrescine + 0.01 spermidine + 0.23 D-Glucosamine 1-phosphate + 5.45 L-lysine + 4.48 L-aspartate + 2.54 L-threonine + 4.12 L-valine + 0.73 dTMP + 0.53 dCMP + 3.51 glycine + 0.01 Phosphatidylalanine SA2 + 0.01 Phosphatidylglycine SA2 + 0.01 Phosphatidylleucine SA2 + 0.15 Phosphatidyllysine SA2 + 8.72 L-glutamine + 20000 ATP + 0.76 dAMP + 2.86 Minor teichoic acid (acetylgalactosamine glucose phosphate, n=30) + 1.27 (2S,6S)-2,6-diaminopimelate + 3.11 AMP + 4.06 L-isoleucine + 0.6 dGMP + 2.6 L-serine + 0.79 L-cysteine + 1.94 L-methionine + 3.88 L-arginine + 9.68 L-glutamate + 1.27 L-tryptophan + 3.33 L-phenylalanine + 2.3 L-tyrosine + 0.42 1,2-Daicylglycerol (Saureus) + 2.31 Phosphatidylglycerol (Saureus) + 2.51 Cardiolipin (Saureus) + 0.012068 Diglucosyl-diacylglycerol (SA) 2 + 0.89 Phosphatidylethanolamine (Saureus) + 0.01 SA Free Fatty Acids + 20000 H2O
Not balanced or not checked.
Compounds:
- ADP (MNXM40333; chebi:456216), C10H12N5O10P2, charge -3, SMILES NC1=NC=NC2=C1N=CN2[C@@H]1O[C@H](COP(=O)([O-])OP(=O)([O-])[O-])[C@@H](O)[C@H]1O
- phosphate (MNXM9; chebi:43474), HO4P, charge -2, SMILES [H]OP(=O)([O-])[O-]
- BIOMASS (BIOMASS; mnx:BIOMASS)
- GMP (MNXM1101285; chebi:58115), C10H12N5O8P, charge -2, SMILES NC1=NC2=C(N=CN2[C@@H]2O[C@H](COP(=O)([O-])[O-])[C@@H](O)[C@H]2O)C(=O)N1
- CMP (MNXM1103302; chebi:60377), C9H12N3O8P, charge -2, SMILES NC1=NC(=O)N([C@@H]2O[C@H](COP(=O)([O-])[O-])[C@@H](O)[C@H]2O)C=C1
- UMP (MNXM1104823; chebi:57865), C9H11N2O9P, charge -2, SMILES O=C1C=CN([C@@H]2O[C@H](COP(=O)([O-])[O-])[C@@H](O)[C@H]2O)C(=O)N1
- L-alanine (MNXM1105732; chebi:57972), C3H7NO2, charge 0, SMILES C[C@H]([NH3+])C(=O)[O-]
- N-acetyl-alpha-D-glucosamine 1-phosphate (MNXM1105798; chebi:57776), C8H14NO9P, charge -2, SMILES CC(=O)N[C@H]1[C@@H](OP(=O)([O-])[O-])O[C@H](CO)[C@@H](O)[C@@H]1O
- N-acetyl-D-glucosamine (MNXM1105935; chebi:506227), C8H15NO6, charge 0, SMILES CC(=O)N[C@H]1C(O)O[C@H](CO)[C@@H](O)[C@@H]1O
- L-leucine (MNXM1106761; chebi:57427), C6H13NO2, charge 0, SMILES CC(C)C[C@H]([NH3+])C(=O)[O-]
- UDP-N-acetyl-alpha-D-muramate (MNXM1107410; chebi:70757), C20H28N3O19P2, charge -3, SMILES CC(=O)N[C@H]1[C@@H](OP(=O)([O-])OP(=O)([O-])OC[C@H]2O[C@@H](N3C=CC(=O)NC3=O)[C@H](O)[C@@H]2O)O[C@H](CO)[C@@H](O)[C@@H]1O[C@H](C)C(=O)[O-]
- L-histidine (MNXM1107769; chebi:57595), C6H9N3O2, charge 0, SMILES [NH3+][C@@H](CC1=CNC=N1)C(=O)[O-]
- L-asparagine (MNXM1107821; chebi:58048), C4H8N2O3, charge 0, SMILES NC(=O)C[C@H]([NH3+])C(=O)[O-]
- L-proline (MNXM114; chebi:60039), C5H9NO2, charge 0, SMILES O=C([O-])[C@@H]1CCC[NH2+]1
- Glucosyl Phosphoglycerol (SA) (MNXM11696; biggM:glcp_SA)
- putrescine (MNXM118; chebi:326268), C4H14N2, charge 2, SMILES [NH3+]CCCC[NH3+]
- spermidine (MNXM124; chebi:57834), C7H22N3, charge 3, SMILES [NH3+]CCCC[NH2+]CCC[NH3+]
- D-Glucosamine 1-phosphate (MNXM1364051; biggM:gam1p), C6H14NO8P, charge 0, SMILES [NH3+]C1C(OP(=O)([O-])O)OC(CO)C(O)C1O
- L-lysine (MNXM1364268; chebi:32551), C6H15N2O2, charge 1, SMILES [NH3+]CCCC[C@H]([NH3+])C(=O)[O-]
- L-aspartate (MNXM1364497; chebi:29991), C4H6NO4, charge -1, SMILES [NH3+][C@@H](CC(=O)[O-])C(=O)[O-]
- L-threonine (MNXM142; chebi:57926), C4H9NO3, charge 0, SMILES C[C@@H](O)[C@H]([NH3+])C(=O)[O-]
- L-valine (MNXM199; chebi:57762), C5H11NO2, charge 0, SMILES CC(C)[C@H]([NH3+])C(=O)[O-]
- dTMP (MNXM257; chebi:63528), C10H13N2O8P, charge -2, SMILES CC1=CN([C@H]2C[C@H](O)[C@@H](COP(=O)([O-])[O-])O2)C(=O)NC1=O
- dCMP (MNXM266; chebi:57566), C9H12N3O7P, charge -2, SMILES NC1=NC(=O)N([C@H]2C[C@H](O)[C@@H](COP(=O)([O-])[O-])O2)C=C1
- glycine (MNXM29; chebi:57305), C2H5NO2, charge 0, SMILES [NH3+]CC(=O)[O-]
- Phosphatidylalanine SA2 (MNXM3692; biggM:pala_SA2)
- Phosphatidylglycine SA2 (MNXM3695; biggM:pgly_SA2)
- Phosphatidylleucine SA2 (MNXM3696; biggM:pleu_SA2)
- Phosphatidyllysine SA2 (MNXM3697; biggM:plys_SA2)
- L-glutamine (MNXM37; chebi:58359), C5H10N2O3, charge 0, SMILES NC(=O)CC[C@H]([NH3+])C(=O)[O-]
- ATP (MNXM3; chebi:30616), C10H12N5O13P3, charge -4, SMILES NC1=NC=NC2=C1N=CN2[C@@H]1O[C@H](COP(=O)([O-])OP(=O)([O-])OP(=O)([O-])[O-])[C@@H](O)[C@H]1O
- dAMP (MNXM432; chebi:58245), C10H12N5O6P, charge -2, SMILES NC1=NC=NC2=C1N=CN2[C@H]1C[C@H](O)[C@@H](COP(=O)([O-])[O-])O1
- Minor teichoic acid (acetylgalactosamine glucose phosphate, n=30) (MNXM5305; biggM:tcam)
- (2S,6S)-2,6-diaminopimelate (MNXM644; chebi:57609), C7H14N2O4, charge 0, SMILES [NH3+][C@@H](CCC[C@H]([NH3+])C(=O)[O-])C(=O)[O-]
- AMP (MNXM728294; chebi:456215), C10H12N5O7P, charge -2, SMILES NC1=NC=NC2=C1N=CN2[C@@H]1O[C@H](COP(=O)([O-])[O-])[C@@H](O)[C@H]1O
- L-isoleucine (MNXM728337; chebi:58045), C6H13NO2, charge 0, SMILES CC[C@H](C)[C@H]([NH3+])C(=O)[O-]
- dGMP (MNXM736654; chebi:57673), C10H12N5O7P, charge -2, SMILES NC1=NC2=C(N=CN2[C@H]2C[C@H](O)[C@@H](COP(=O)([O-])[O-])O2)C(=O)N1
- L-serine (MNXM737787; chebi:33384), C3H7NO3, charge 0, SMILES [NH3+][C@@H](CO)C(=O)[O-]
- L-cysteine (MNXM738068; chebi:35235), C3H7NO2S, charge 0, SMILES [NH3+][C@@H](CS)C(=O)[O-]
- L-methionine (MNXM738804; chebi:57844), C5H11NO2S, charge 0, SMILES CSCC[C@H]([NH3+])C(=O)[O-]
- L-arginine (MNXM739527; chebi:32682), C6H15N4O2, charge 1, SMILES NC(=[NH2+])NCCC[C@H]([NH3+])C(=O)[O-]
- L-glutamate (MNXM741173; chebi:29985), C5H8NO4, charge -1, SMILES [NH3+][C@@H](CCC(=O)[O-])C(=O)[O-]
- L-tryptophan (MNXM741553; chebi:57912), C11H12N2O2, charge 0, SMILES [NH3+][C@@H](CC1=CNC2=C1C=CC=C2)C(=O)[O-]
- L-phenylalanine (MNXM741664; chebi:58095), C9H11NO2, charge 0, SMILES [NH3+][C@@H](CC1=CC=CC=C1)C(=O)[O-]
- L-tyrosine (MNXM76; chebi:58315), C9H11NO3, charge 0, SMILES [NH3+][C@@H](CC1=CC=C(O)C=C1)C(=O)[O-]
- 1,2-Daicylglycerol (Saureus) (MNXM91042; biggM:12dgr_SA)
- Phosphatidylglycerol (Saureus) (MNXM91683; biggM:pg_SA)
- Cardiolipin (Saureus) (MNXM92162; biggM:clpn_SA)
- Diglucosyl-diacylglycerol (SA) 2 (MNXM92278; biggM:dgdcg_SA2)
- Phosphatidylethanolamine (Saureus) (MNXM92561; biggM:pe_SA)
- SA Free Fatty Acids (MNXM92650; biggM:SA_FREE_FA)
- H2O (WATER; mnx:WATER), H2O, charge 0, SMILES [H]O[H]

The same reaction in each source database:
- BiGG BIOMASS_SA_6b (SA biomass 6 without ions): 20000 ADP C10H12N5O10P2 + 20000 H+ + 20000 Phosphate = BIOMASS + 1.27 LL-2,6-Diaminoheptanedioate + 0.38 N-Acetyl-D-glucosamine + 1.22 N-Acetyl-D-glucosamine 1-phosphate + 6.6 L-Alanine + 3.11 AMP C10H12N5O7P + 3.88 L-Arginine + 4.48 L-Asparagine + 4.48 L-Aspartate + 20000 ATP C10H12N5O13P3 + 2.2 CMP C9H12N3O8P + 0.79 L-Cysteine + 0.76 DAMP C10H12N5O6P + 0.53 DCMP C9H12N3O7P + 0.6 DGMP C10H12N5O7P + 0.73 DTMP C10H13N2O8P + 0.23 D-Glucosamine 1-phosphate + 8.72 L-Glutamine + 9.68 L-Glutamate + 3.51 Glycine + 4.01 GMP C10H12N5O8P + 20000 H2O H2O + 1.45 L-Histidine + 4.06 L-Isoleucine + 5.21 L-Leucine + 5.45 L-Lysine + 1.94 L-Methionine + 3.33 L-Phenylalanine + 2.12 L-Proline + 0.01 Putrescine + 2.6 L-Serine + 0.01 Spermidine + 2.54 L-Threonine + 1.27 L-Tryptophan + 2.3 L-Tyrosine + 1.78 UDP-N-acetylmuramate + 2.39 UMP C9H11N2O9P + 4.12 L-Valine + 0.42 1,2-Daicylglycerol (Saureus) + 0.01 SA Free Fatty Acids + 2.51 Cardiolipin (Saureus) + 0.012068 Diglucosyl-diacylglycerol (SA) 2 + 5.3 Glucosyl Phosphoglycerol (SA) + 0.01 Phosphatidylalanine SA2 + 0.89 Phosphatidylethanolamine (Saureus) + 2.31 Phosphatidylglycerol (Saureus) + 0.01 Phosphatidylglycine SA2 + 0.01 Phosphatidylleucine SA2 + 0.15 Phosphatidyllysine SA2 + 2.86 Minor teichoic acid (acetylgalactosamine glucose phosphate, n=30)
